AMP biosynthesis via de novo pathway in Halobacterium salinarum (strain ATCC 29341 / DSM 671 / R1)

Class: Purine metabolism

Sub-pathway: AMP from IMP
Step 1 of 2: Adenylosuccinate synthetase, gene purA (OE_2579F), UniProt B0R4U8, EC 6.3.4.4
  IMP + L-aspartate + GTP = N(6)-(1,2-dicarboxyethyl)-AMP + GDP + phosphate + 2 H(+) [RHEA:15753]
  Cofactors: Mg(2+)
  Location: Cytoplasm
  Function: Plays an important role in the de novo pathway of purine nucleotide biosynthesis. Catalyzes the first committed step in the biosynthesis of AMP from IMP.
  Evidence for the pathway: by sequence model
